MNXR164115: reaction in the MetaNetX namespace

Reaction: ground state firefly oxyluciferin + hnu = excited state firefly oxyluciferin
Not balanced or not checked.

The same reaction in each source database:
- MetaCyc RXN-18878: excited state firefly oxyluciferin => ground state firefly oxyluciferin + hν
